Reaction: H2 (MNXM1108018) + coenzyme gamma-F420-2 (MNXM1364225) = Reduced coenzyme F420 (MNXM1370085) + 4 H(+) (MNXM1)
Mass and charge balanced.

The same reaction in each source database:
- ModelSEED: H+ + Coenzyme F420 + H2 = Reduced coenzyme F420
- ModelSEED: H+ + H2 + coenzyme F420-2 = Reduced coenzyme F420

Names: Hydrogen:Coenzyme F420 oxidoreductase; Hydrogen:(acceptor) oxidoreductase; R03025; F420-reducing hydrogenase; 8-hydroxy-5-deazaflavin-reducing hydrogenase; COENZYME-F420-HYDROGENASE-RXN.c; coenzyme F420 hydrogenase; coenzyme F420-dependent hydrogenase; hydrogen:coenzyme F420 oxidoreductase
EC numbers: 1.12.98.1 (coenzyme F420 hydrogenase)
Source identifiers: ModelSEED rxn06299, ModelSEED rxn19324
MetaNetX MNXR192123
